Canonical Wnt signaling pathway
Hematopoietic Stem Cell Development, Niches, and Signaling Pathways. Kamonnaree Chotinantakul, et al. Bone Marrow Res. 2012;2012:270425. PMC3413998, F6

A canonical Wnt signaling pathway. In the presence of Wnt, the signals are transduced through Frizzled family receptors and LRP5/LRP6 coreceptor to the β-catenin signaling cascade which then stabilize hypophosphorylated β-catenin and interact with TCF/LEF, Legless and PYGO for target gene activations. MARK and CKIε are the positive regulators of canonical Wnt pathway, while APC, AXIN1, AXIN2, CKIα, NKD1, NKD2, βTRCP1, βTRCP2, and ANKRD6 are negative regulators. In the absence of Wnt, β-catenin-forming complex with AXIN and APC is phosphorylates, leading to be a target for ubiquitination and degradation by proteasome (adapted from []).

Automatic matches of the figure's words to Homo sapiens gene names (unchecked): LRP5, LRP6, APC, CTNNB1, GSK3B, ANKRD6, FGF20, MYC
